Organism: Actinobacillus pleuropneumoniae serotype 3 (strain JL03)

Member: Bifunctional protein GlmU, gene glmU (APJL_0581), UniProt B0BUE6, EC 2.7.7.23, 2.3.1.157
  alpha-D-glucosamine 1-phosphate + acetyl-CoA = N-acetyl-alpha-D-glucosamine 1-phosphate + CoA + H(+) [RHEA:13725]
  N-acetyl-alpha-D-glucosamine 1-phosphate + UTP + H(+) = UDP-N-acetyl-alpha-D-glucosamine + diphosphate [RHEA:13509]
  Cofactors: Mg(2+)
  Location: Cytoplasm
  Function: Catalyzes the last two sequential reactions in the de novo biosynthetic pathway for UDP-N-acetylglucosamine (UDP-GlcNAc). The C-terminal domain catalyzes the transfer of acetyl group from acetyl coenzyme A to glucosamine-1-phosphate (GlcN-1-P) to produce N-acetylglucosamine-1-phosphate (GlcNAc-1-P), which is converted into UDP-GlcNAc by the transfer of uridine 5-monophosphate (from uridine 5-triphosphate), a reaction catalyzed by the N-terminal domain.
  Evidence for the pathway: by sequence model
Member: Lipid-A-disaccharide synthase, gene lpxB (APJL_0008), UniProt B0BRG6, EC 2.4.1.182
  a lipid X + a UDP-2-N,3-O-bis[(3R)-3-hydroxyacyl]-alpha-D-glucosamine = a lipid A disaccharide + UDP + H(+) [RHEA:67828]
  Function: Condensation of UDP-2,3-diacylglucosamine and 2,3-diacylglucosamine-1-phosphate to form lipid A disaccharide, a precursor of lipid A, a phosphorylated glycolipid that anchors the lipopolysaccharide to the outer membrane of the cell.
  Evidence for the pathway: by sequence model

Pathway: LPS lipid A biosynthesis (bacterial outer membrane biogenesis) in Actinobacillus pleuropneumoniae serotype 3 (strain JL03).
